small nucleolar RNA SNORD95
KEGG ortholog K27116
Symbol: SNORD95, U95

Genes in model organisms
Homo sapiens (human): 124900283, SNORD95
Mus musculus (house mouse): Gm25296
Rattus norvegicus (rat): 120095394
